MNXR174282: phosphatase III

Reaction: General-Phos-Protein-Substrates (MNXM525835) + H2O (WATER) = General-Protein-Substrates (MNXM733325) + phosphate (MNXM9)
Not balanced or not checked.
Compounds:
- General-Phos-Protein-Substrates (MNXM525835; seedM:cpd27148), HO4P*, charge -1, SMILES [*]OP(=O)([O-])O[H]
- H2O (WATER; mnx:WATER), H2O, charge 0, SMILES [H]O[H]
- General-Protein-Substrates (MNXM733325; seedM:cpd27149), C4H5N2O3*4, charge 1, SMILES [*][NH2+][C@@H]([*])C(=O)N[C@@H]([*])C(=O)O[*]
- phosphate (MNXM9; chebi:43474), HO4P, charge -2, SMILES [H]OP(=O)([O-])[O-]
EC numbers: 3.1.3.16 (protein-serine/threonine phosphatase)

The same reaction in each source database:
- ModelSEED rxn17849 (phosphatase III; 3-hydroxy 3-methylglutaryl coenzymeA reductase phosphatase; 3.1.3.16-RXN.c; Aspergillus awamori acid protein phosphatase; BCKDH phosphatase; HMG-CoA reductase phosphatase; branched-chain alpha-keto acid dehydrogenase phosphatase; calcineurin; casein phosphatase; phosphatase 2A; phosphatase 2B; phosphatase C-II; phosphatase H-II; phosphatase I; phosphatase IB; phosphatase II; phosphatase IV; phosphatase SP; phosphoprotein phosphatase; phosphoprotein phosphohydrolase; phosphopyruvate dehydrogenase phosphatase; phosphospectrin phosphatase; polycation modulated (PCM-) phosphatase; protein D phosphatase; protein phosphatase; protein phosphatase-1; protein phosphatase-2A; protein phosphatase-2B; protein phosphatase-2C): H2O + General-Phos-Protein-Substrates = Phosphate + General-Protein-Substrates
- ModelSEED rxn27552 (3.1.3.16-RXN.d; 3-hydroxy 3-methylglutaryl coenzymeA reductase phosphatase; Aspergillus awamori acid protein phosphatase; BCKDH phosphatase; HMG-CoA reductase phosphatase; branched-chain alpha-keto acid dehydrogenase phosphatase; calcineurin; casein phosphatase; phosphatase 2A; phosphatase 2B; phosphatase C-II; phosphatase H-II; phosphatase I; phosphatase IB; phosphatase II; phosphatase III; phosphatase IV; phosphatase SP; phosphoprotein phosphatase; phosphoprotein phosphohydrolase; phosphopyruvate dehydrogenase phosphatase; phosphospectrin phosphatase; polycation modulated (PCM-) phosphatase; protein D phosphatase; protein phosphatase; protein phosphatase-1; protein phosphatase-2A; protein phosphatase-2B; protein phosphatase-2C): H2O + General-Phos-Protein-Substrates = Phosphate + General-Protein-Substrates
- ModelSEED rxn37969 (3.1.3.16-RXN.n; 3-hydroxy 3-methylglutaryl coenzymeA reductase phosphatase; Aspergillus awamori acid protein phosphatase; BCKDH phosphatase; HMG-CoA reductase phosphatase; branched-chain alpha-keto acid dehydrogenase phosphatase; calcineurin; casein phosphatase; phosphatase 2A; phosphatase 2B; phosphatase C-II; phosphatase H-II; phosphatase I; phosphatase IB; phosphatase II; phosphatase III; phosphatase IV; phosphatase SP; phosphoprotein phosphatase; phosphoprotein phosphohydrolase; phosphopyruvate dehydrogenase phosphatase; phosphospectrin phosphatase; polycation modulated (PCM-) phosphatase; protein D phosphatase; protein phosphatase; protein phosphatase-1; protein phosphatase-2A; protein phosphatase-2B; protein phosphatase-2C): H2O + General-Phos-Protein-Substrates = Phosphate + General-Protein-Substrates
